# SLC6A1 homooligomer

Organism: Homo sapiens
Source: CORUM
Cell line: HEK293 cells
Purification: fluorescent resonance energy transfer
Reference: PMID 15496410

gamma-Aminobutyric acid (GABA)1-mediated inhibitory synaptic transmission is terminated by clearance of GABA from the synaptic cleft by high affinity uptake proteins.

Subunits (1):
- SLC6A1 (solute carrier family 6 member 1): Sodium- and chloride-dependent GABA transporter 1

Functions: gamma-aminobutyric acid transmembrane transporter activity; gamma-aminobutyric acid reuptake; gamma-aminobutyric acid import
Drugs: Molecular cloning has revealed the existence of four distinct GABA transporters termed GAT-1, GAT-2, GAT-3, and BGT-1. Pharmacological inhibition of transport provides a mechanism for increasing GABA-ergic transmission, which may be useful in the treatment of various neuropsychiatric disorders. Recently, a number of lipophilic GABA transport inhibitors have been designed and synthesized, which are capable of crossing the blood brain barrier, and which display anticonvulsive activity. The potency of four of these compounds, SK&F 89976-A (N-(4,4-diphenyl-3-butenyl)-3-piperidinecarboxylic acid), tiagabine ((R)-1-[4,4-bis(3-methyl-2-thienyl)-3-butenyl]-3- piperidencarboxylic acid), CI-966 ([1-[2-[bis 4-(trifluoromethyl)phenyl]methoxy]ethyl]-1,2,5,6-tetrahydro-3- pyridinecarboxylic acid), and NNC-711 (1-(2-(((diphenylmethylene)amino)oxy)ethyl)-1,2,4,6-tetrahydro-3- pyridinecarboxylic acid hydrochloride), was determined for each of the four cloned GABA transporters. They were highly selective for GAT-1 (SLC6A1) (PMID: 7851497).
